FMN regulon
Sinorhizobium meliloti 1021, RegPrecise 3

Biological process: Riboflavin biosynthesis
Effector: Flavin mononucleotide
Regulator family: RF00050
Regulog: FMN - Rhizobiales
Regulator type: RNA regulatory element
Size: 1 genes in 1 operons
Method: comparative genomics reconstruction; positions are relative to the first gene's start codon

Regulated operons:
- ribH2. Element: AGCGTTCTCAGGGCG... at -200 (score 106.7). Genes: ribH2 (SMc01609): 6,7-dimethyl-8-ribityllumazine synthase (EC 2.5.1.9).
